# MurR regulon

Organism: Proteus mirabilis HI4320
Source: RegPrecise 3
Regulator type: Transcription factor
Regulation mode: repressor (activator)
Size: 1 genes in 1 operons
Method: comparative genomics reconstruction; positions are relative to the first gene's start codon

Regulated operons:
- murR. Site: GGAATAAATTATTTC at -263 (score 5.3). Genes: murR (PMI2814): Transcriptional regulator, RpiR family.

Biological process: N-acetylmuramate utilization
Effector: N-acetylmuramate-6-phosphate
Regulator family: RpiR
Regulator locus tag: PMI2814
Regulog: MurR - Enterobacteriales
